A glycan

## Properties
  Mass: 3683.4
  Composition: (Gal)4 (GlcNAc)6 (LFuc)1 (Man)3 (Neu5Ac)4

This glycan is (Gal)4 (GlcNAc)6 (LFuc)1 (Man)3 (Neu5Ac)4.
KEGG glycan G06331

## Cross-references
  CCSD
  GlyTouCan: G75824WJ
  JCGGDB: JCGG-STR012377
